PRKCI: pathway-derived functional interactions
Reactome functional interaction network. Organism: Homo sapiens.

PRKCI acts on [activation] CHUK, ERC1, IKBKB, IKBKG, LNPEP, NFKB1, RELA, SLC2A4, VAMP2.
PRKCI acts on [catalysis] ADAM17, ELF3, GRIN1, GRIN2A, GRIN2B, GRIN2C, GRIN2D, GRIN3A, NFE2L2, RAF1.
PRKCI acts on and is inhibited (-) by [activation, inhibition, same complex, shared input] NTRK1.
PRKCI acts on and is inhibited (-) by [activation, inhibition] ASIP.
PRKCI is acted on by [activation] GRB14, INS, INSR, PDPK1, RHOQ, SRC, TRIP10.
PRKCI is acted on by [catalysis] CHRM1, CHRM2, CHRM3, CHRM4, CHRM5, ERBB2, ERBB4, FGFR1, FGFR2, FGFR3, FGFR4, FRS2, GAB1, GAB2, GAB3, PIK3CB, PLCG1, RASA1, RASAL2, SHC3, SOS1, SOS2, STAT1, STAT4, STAT5A, STAT5B, STAT6.
PRKCI is acted on by [expression control] EP300.
PRKCI is functionally linked, without direction, to [same complex, shared input] F11R, IRAK1, KIRREL1, NGFR, NPHS1, RIPK1, RIPK2, SQSTM1, TNF, TNFRSF1A, TRADD, TRAF2, TRAF6.
PRKCI is functionally linked, without direction, to [same complex] CDH1, CTNNA1, CTNNB1, F2RL2, NUMB, PARD3, PARD6A, PARD6B, PARD6G.
PRKCI is inhibited by (-) [inhibition, same complex, shared input] NGF.